Organism: Chlorobium chlorochromatii (strain CaD3)

Regulator: Arginine repressor, gene argR (Cag_0776), UniProt Q3ASI3
  Location: Cytoplasm
  Function: Regulates arginine biosynthesis genes.

Sub-pathway: L-arginine from L-ornithine and carbamoyl phosphate
Step 2 of 3: Argininosuccinate synthase, gene argG (Cag_0777), UniProt Q3ASI2, EC 6.3.4.5
  L-citrulline + L-aspartate + ATP = 2-(N(omega)-L-arginino)succinate + AMP + diphosphate + H(+) [RHEA:10932]
  Location: Cytoplasm
  Evidence for the pathway: by sequence model
Step 3 of 3: Argininosuccinate lyase, gene argH (Cag_0730), UniProt Q3ASM4, EC 4.3.2.1
  2-(N(omega)-L-arginino)succinate = fumarate + L-arginine [RHEA:24020]
  Location: Cytoplasm
  Evidence for the pathway: by sequence model

Sub-pathway: L-ornithine and N-acetyl-L-glutamate from L-glutamate and N(2)-acetyl-L-ornithine (cyclic)
Step 1 of 1: Arginine biosynthesis bifunctional protein ArgJ, gene argJ (Cag_0773), UniProt Q3ASI6, EC 2.3.1.35, 2.3.1.1
  N(2)-acetyl-L-ornithine + L-glutamate = N-acetyl-L-glutamate + L-ornithine [RHEA:15349]
  L-glutamate + acetyl-CoA = N-acetyl-L-glutamate + CoA + H(+) [RHEA:24292]
  Location: Cytoplasm
  Evidence for the pathway: by sequence model

Sub-pathway: N(2)-acetyl-L-ornithine from L-glutamate
Step 1 of 4: Arginine biosynthesis bifunctional protein ArgJ, gene argJ (Cag_0773), UniProt Q3ASI6, EC 2.3.1.35, 2.3.1.1
  N(2)-acetyl-L-ornithine + L-glutamate = N-acetyl-L-glutamate + L-ornithine [RHEA:15349]
  L-glutamate + acetyl-CoA = N-acetyl-L-glutamate + CoA + H(+) [RHEA:24292]
  Location: Cytoplasm
  Evidence for the pathway: by sequence model
Step 2 of 4: Acetylglutamate kinase, gene argB (Cag_0774), UniProt Q3ASI5, EC 2.7.2.8
  N-acetyl-L-glutamate + ATP = N-acetyl-L-glutamyl 5-phosphate + ADP [RHEA:14629]
  Location: Cytoplasm
  Evidence for the pathway: by sequence model

Pathway: L-arginine biosynthesis (amino-acid biosynthesis) in Chlorobium chlorochromatii (strain CaD3).
